MNXR154855: B-carotene hydroxylase

Reaction: NADH (MNXM10) + all-trans-beta-carotene (MNXM1108250) + O2 (MNXM735438) = Beta-Cryptoxanthin (MNXM729608) + NAD(+) (MNXM8) + H2O (WATER)
Not balanced or not checked.
Compounds:
- NADH (MNXM10; chebi:57945), C21H27N7O14P2, charge -2, SMILES NC(=O)C1=CN([C@@H]2O[C@H](COP(=O)([O-])OP(=O)([O-])OC[C@H]3O[C@@H](N4C=NC5=C4N=CN=C5N)[C@H](O)[C@@H]3O)[C@@H](O)[C@H]2O)C=CC1
- all-trans-beta-carotene (MNXM1108250; chebi:17579), C40H56, charge 0, SMILES CC1=C(/C=C/C(C)=C/C=C/C(C)=C/C=C/C=C(C)/C=C/C=C(C)/C=C/C2=C(C)CCCC2(C)C)C(C)(C)CCC1
- O2 (MNXM735438; chebi:15379), O2, charge 0, SMILES O=O
- Beta-Cryptoxanthin (MNXM729608; biggM:bcryptox)
- NAD(+) (MNXM8; chebi:57540), C21H26N7O14P2, charge -1, SMILES NC(=O)C1=CC=C[N+]([C@@H]2O[C@H](COP(=O)([O-])OP(=O)([O-])OC[C@H]3O[C@@H](N4C=NC5=C4N=CN=C5N)[C@H](O)[C@@H]3O)[C@@H](O)[C@H]2O)=C1
- H2O (WATER; mnx:WATER), H2O, charge 0, SMILES [H]O[H]

The same reaction in each source database:
- BiGG BCAROHX11 (B-carotene hydroxylase): H2O H2O + Nicotinamide adenine dinucleotide + Beta-Cryptoxanthin = H+ + Nicotinamide adenine dinucleotide - reduced + O2 O2 + Beta-Carotene
